Organism: Chlamydia caviae (strain ATCC VR-813 / DSM 19441 / 03DC25 / GPIC) (Chlamydophila caviae)

Sub-pathway: 4-methyl-5-(2-phosphoethyl)-thiazole from 5-(2-hydroxyethyl)-4-methylthiazole
Step 1 of 1: Hydroxyethylthiazole kinase, gene thiM (CCA_00204), UniProt Q824E8, EC 2.7.1.50
  5-(2-hydroxyethyl)-4-methylthiazole + ATP = 4-methyl-5-(2-phosphooxyethyl)-thiazole + ADP + H(+) [RHEA:24212]
  Cofactors: Mg(2+)
  Evidence for the pathway: by sequence model

Sub-pathway: thiamine phosphate from 4-amino-2-methyl-5-diphosphomethylpyrimidine and 4-methyl-5-(2-phosphoethyl)-thiazole
Step 1 of 1: Thiamine-phosphate synthase, gene thiE (CCA_00203), UniProt Q824E9, EC 2.5.1.3
  2-[(2R,5Z)-2-carboxy-4-methylthiazol-5(2H)-ylidene]ethyl phosphate + 4-amino-2-methyl-5-(diphosphooxymethyl)pyrimidine + 2 H(+) = thiamine phosphate + CO2 + diphosphate [RHEA:47844]
  2-(2-carboxy-4-methylthiazol-5-yl)ethyl phosphate + 4-amino-2-methyl-5-(diphosphooxymethyl)pyrimidine + 2 H(+) = thiamine phosphate + CO2 + diphosphate [RHEA:47848]
  4-methyl-5-(2-phosphooxyethyl)-thiazole + 4-amino-2-methyl-5-(diphosphooxymethyl)pyrimidine + H(+) = thiamine phosphate + diphosphate [RHEA:22328]
  Cofactors: Mg(2+)
  Evidence for the pathway: by sequence model

Pathway: thiamine diphosphate biosynthesis (cofactor biosynthesis) in Chlamydia caviae (strain ATCC VR-813 / DSM 19441 / 03DC25 / GPIC) (Chlamydophila caviae).
